Possible Homo sapiens genes, matched automatically to the figure's text: GDPD5, PNPLA6, PNPLA7, CHKA, PLD3, PLA2G6, SLC22A2, PLA2G2E, CHKB, PLA2G4A, PLCD3, PLA2G10

Caption: Major metabolites and genes contributing to the choline metabolism pathway. a) Genes (oval) in choline metabolism being either positively (arrows upwards) or negatively (arrows downward) correlated with Cho, PCho or GPC (rectangles) in the xenograft models. High expressions of CHPT1, PLA2G1B and PNPLA6 (marked with dots and solid outlines) are associated with high levels of Cho. High expressions of CHKA and GDPD5 (black outlines) are associated with high levels of PCho. High expressions of CHKA, GDPD5, PLA2G6, PLCD1 and PNPLA7, and low expressions of LYPLA1, and PLD3 (dashed outlines) are associated with high levels of GPC. b) Genes (oval) that are either positively or negatively correlated with Cho, PCho or GPC (rectangles) in the basal-like, and luminal B subgroup. In the basal-like subgroup (red), high expressions of CHKA, CHPT1, PLA2G10 and PLA2G6 (dots and solid outlines) are associated with high levels of Cho. High expressions of CHKA and PCLB4, and a low expression of PLA2G2E (solid outlines) are associated with high levels of PCho. High expressions of CHKA, GDPD5, PCYT1B, PLA2G6 and PNPLA7 (dashed outlines) are associated with high levels of GPC. In the luminal B subgroup (cyan) a high expression of PLA2G4A, and low expressions of CHKB, PLA2G12A and PLCD3 (dots and solid outlines) are associated with high levels of Cho. A high expression of PLD1, and a low expression of PLCB1 (solid outlines), are associated with high levels of PCho. In addition, low levels of CHKB, PLCD3 and SLC22A2 (dashed outlines) are associated with high GPC levels. c-f) Scatter plots of correlation between c) PCho and CHKA, d) GPC and GDPD5, e) PCho and GPC and f) GDPD5 and CHKA. ρ: Pearson’s correlation coefficient, Gene expression: normalized log 2 transformed.
Paper: Interplay of choline metabolites and genes in patient-derived breast cancer xenografts. Maria T Grinde, et al. Breast Cancer Res. 2014;16(1):R5-R5. PMC3978476, Figure 4
Pathway figure: Major metabolites and genes contributing to the choline metabolism pathway
